lipoate biosynthesis and incorporation IV (yeast)

Organisms with evidence: Saccharomyces cerevisiae, Bacillus subtilis
Source: MetaCyc

Identifier: PWY-7382
Pathway class: Lipoate Biosynthesis and Salvage
Linked pathways: a [glycine-cleavage complex H protein] N6-lipoyl-L-lysine -> glycine cleavage -> glycine biosynthesis II; a [2-oxoglutarate dehydrogenase E2 protein] N6-lipoyl-L-lysine -> 2-oxoglutarate decarboxylation to succinyl-CoA; a [pyruvate dehydrogenase E2 protein] N6-lipoyl-L-lysine -> pyruvate decarboxylation to acetyl CoA I; an octanoyl-[acp] -> octanoyl-[acyl-carrier protein] biosynthesis (mitochondria, yeast)
Expected taxonomic range: Fungi

Reaction steps:
1. coenzyme A + an octanoyl-[acp] <=> a soluble [acyl-carrier protein] + octanoyl-CoA (EC 2.8.3.-; RXN-14954)
   enzyme: octanoyl-ACP:CoA transferase, gene not recorded
2. octanoyl-CoA + [pyruvate dehydrogenase E2 lipoyl-carrier protein]-L-lysine => a [pyruvate dehydrogenase E2 protein] N6-octanoyl-L-lysine + coenzyme A + H+ (EC 2.3.1.-; RXN-14955)
   enzyme: octanoyl-CoA-protein transferase [Saccharomyces cerevisiae], encoded by AIM22 (YJL046W)
3. 2 S-adenosyl-L-methionine + a [pyruvate dehydrogenase E2 protein] N6-octanoyl-L-lysine + 2 sulfurated [sulfur carrier] + 2 reduced [2Fe-2S] ferredoxin => a [pyruvate dehydrogenase E2 protein] N6-lipoyl-L-lysine + 2 L-methionine + 2 5'-deoxyadenosine + 2 unsulfurated [sulfur carrier] + 2 oxidized [2Fe-2S] ferredoxin (EC 2.8.1.8; RXN-14957)
   enzyme: lipoyl synthase [Saccharomyces cerevisiae], encoded by LIP5 (YOR196C)
4. octanoyl-CoA + [2-oxoglutarate dehydrogenase E2 lipoyl-carrier protein]-L-lysine => a [2-oxoglutarate-dehydrogenase E2 protein] N6-octanoyl-L-lysine + coenzyme A + H+ (EC 2.3.1.-; RXN-14958)
   enzyme: octanoyl-CoA-protein transferase [Saccharomyces cerevisiae], encoded by AIM22 (YJL046W)
   follows step 1
5. 2 S-adenosyl-L-methionine + a [2-oxoglutarate-dehydrogenase E2 protein] N6-octanoyl-L-lysine + 2 sulfurated [sulfur carrier] + 2 reduced [2Fe-2S] ferredoxin => a [2-oxoglutarate dehydrogenase E2 protein] N6-lipoyl-L-lysine + 2 L-methionine + 2 5'-deoxyadenosine + 2 unsulfurated [sulfur carrier] + 2 oxidized [2Fe-2S] ferredoxin (EC 2.8.1.8; RXN-14959)
   enzyme: lipoyl synthase [Saccharomyces cerevisiae], encoded by LIP5 (YOR196C)
6. an octanoyl-[acp] + [glycine cleavage system lipoyl-carrier protein]-L-lysine => a [glycine-cleavage complex H protein] N6-octanoyl-L-lysine + a soluble [acyl-carrier protein] + H+ (EC 2.3.1.181; RXN-13037)
   enzyme: octanoyl transferase [Saccharomyces cerevisiae], encoded by LIP2 (YLR239C)
   enzyme: octanoyl transferase [Bacillus subtilis], encoded by lipM (BSU24530)
7. 2 S-adenosyl-L-methionine + a [glycine-cleavage complex H protein] N6-octanoyl-L-lysine + 2 sulfurated [sulfur carrier] + 2 reduced [2Fe-2S] ferredoxin => a [glycine-cleavage complex H protein] N6-lipoyl-L-lysine + 2 L-methionine + 2 5'-deoxyadenosine + 2 unsulfurated [sulfur carrier] + 2 oxidized [2Fe-2S] ferredoxin (EC 2.8.1.8; RXN-14950)
   enzyme: lipoyl synthase [Saccharomyces cerevisiae], encoded by LIP5 (YOR196C)

Genes (4): AIM22, LIP5, LIP2, lipM
